MNXR170989: reaction in the MetaNetX namespace

Reaction: adenine + 2-deoxy-D-ribose 5-phosphate = dAMP + H2O
Mass and charge balanced.

The same reaction in each source database:
- Rhea 57824: dAMP + H2O = 2-deoxy-D-ribose 5-phosphate + adenine
